Pathway figure: Schematic model of crosstalk between oxysterol and Wnt pathways on the expression of myelin genes MPZ and PMP22
Paper: Interplay between LXR and Wnt/β-Catenin Signaling in the Negative Regulation of Peripheral Myelin Genes by Oxysterols. Joelle Makoukji, et al. J Neurosci. 2011 Jun 29;31(26):9620-9629. PMC6623163, Figure 9
Automatic matches of the figure's words to Homo sapiens gene names (unchecked): WNT7A, RXRA, WNT7B, CTNNB1, WNT4, RXRB, RXRG, WNT16, WNT2, WNT3, WNT5A, WNT8A, WNT8B, WNT10B, WNT11, WNT2B, WNT9A, WNT9B, WNT10A, WNT3A, WNT1, WNT6, WNT5B

Caption: Schematic model of crosstalk between oxysterol and Wnt pathways on the expression of myelin genes MPZ and PMP22. A, At basal levels, the interplay between LXR and Wnt pathways induces the fine-tuning of myelin gene expression. Wnt ligands activate myelin genes by means of the canonical Wnt pathway. We have identified active TCF/LEF response elements (TCFE) on the level of MPZ and PMP22 promoters. These TCFEs bind TCF/LEF transcription factors that interact with β-catenin. Oxysterols are present in Schwann cells. They repress myelin gene expression by means of LXRs that bind to LXREs located near the TCFEs. Furthermore, oxysterols can decrease the amount of Wnt components in Schwann cells. Therefore, the amount of β-catenin recruited on the level of MPZ and PMP22 promoters is the result of a balance between Wnt and oxysterol pathways. B, When Wnt ligands are at high amounts, Wnt/β-catenin pathway becomes predominant provoking the increase of β-catenin recruitment on myelin gene promoters. This will allow the expression myelin genes at high levels. C, When oxysterols reach high concentrations, they repress myelin gene expression by means of LXRs and decrease the amounts of Wnt/β-catenin components in Schwann cells. In this case, the oxysterol/LXR pathway becomes predominant.
